Ip6k3, inositol hexaphosphate kinase 3 (Mus musculus)

Lipid-related gene in the LIPID MAPS Proteome Database (LMP000614). Gene ID 271424. UniProt Q8BWD2.

Synonyms: D830007E07Rik; Ihpk3
Map Location: 17 A3.3 17
EC Number: 2.7.4.21
Catalytic Activity: ATP + 1D-myo-inositol 1-diphosphate 2,3,4,5,6- pentakisphosphate = ADP + 1D-myo-inositol 1,5-bis(diphosphate) 2,3,4,6-tetrakisphosphate.
Catalytic Activity: ATP + 1D-myo-inositol hexakisphosphate = ADP + 1D-myo-inositol 5-diphosphate 1,2,3,4,6-pentakisphosphate.
Function: Converts inositol hexakisphosphate (InsP6) to diphosphoinositol pentakisphosphate (InsP7/PP-InsP5). Converts 1,3,4,5,6-pentakisphosphate (InsP5) to PP-InsP4 (By similarity). {ECO:0000250}.
Similarity: Belongs to the inositol phosphokinase (IPK) family. {ECO:0000305}.
Subcellular Location: Cytoplasm {ECO:0000250}.
Tissue Specificity: Highly expressed in cerebellum, brain cortex, kidney, thymus and lung. Detected at lower levels in hippocampus, testis, heart and olfactory bulb. {ECO:0000269 PubMed:11502751}.
Reactome pathways: Inositol phosphate metabolism; Metabolism; Synthesis of pyrophosphates in the cytosol
GO function: ATP binding (IEA); inositol-1,4,5-trisphosphate 3-kinase activity (IEA); inositol hexakisphosphate 1-kinase activity (IEA); inositol hexakisphosphate 3-kinase activity (IEA); inositol hexakisphosphate 5-kinase activity (IEA); inositol hexakisphosphate 6-kinase activity (IEA)
GO process: inositol phosphate biosynthetic process (IEA); phosphatidylinositol metabolic process (IEA); protein phosphorylation (IEA)
GO component: cytoplasm (IEA); nucleus (IDA)
Domains: Inositol polyphosphate kinase